Organism: Shigella dysenteriae serotype 1 (strain Sd197)

Sub-pathway: D-glyceraldehyde 3-phosphate and glycerone phosphate from D-tagatose 6-phosphate
Step 2 of 2: D-tagatose-1,6-bisphosphate aldolase subunit GatY, gene gatY (SDY_2269), UniProt Q32EA9, EC 4.1.2.40
  D-tagatofuranose 1,6-bisphosphate = D-glyceraldehyde 3-phosphate + dihydroxyacetone phosphate [RHEA:22948]
  Cofactors: Zn(2+)
  Function: Catalytic subunit of the tagatose-1,6-bisphosphate aldolase GatYZ, which catalyzes the reversible aldol condensation of dihydroxyacetone phosphate (DHAP or glycerone-phosphate) with glyceraldehyde 3-phosphate (G3P) to produce tagatose 1,6-bisphosphate (TBP). Requires GatZ subunit for full activity and stability. Is involved in the catabolism of galactitol.
  Evidence for the pathway: by sequence model

Pathway: D-tagatose 6-phosphate degradation (carbohydrate metabolism) in Shigella dysenteriae serotype 1 (strain Sd197).
